α-eleostearate biosynthesis

2 reactions in ModelSEED biochemistry, ordered through shared intermediates.

1. RXN-8413.c (rxn24908): Linoleate <=> 2 H+ + alpha-Eleostearic acid. dG'0 0.8 +/- 0.6 kcal/mol (eQuilibrator)
2. unnamed reaction (rxn46665): O2 + 2 H+ + 2 FERROCYTOCHROME-B5 + Linoleoyl-groups <=> 2 H2O + 2 FERRICYTOCHROME-B5 + a [glycerolipid]-(9Z,11E,13E)-octadecatrienoate

Classes: Conjugated Fatty Acid Biosynthesis; Polyunsaturated Fatty Acid Biosynthesis; Unsaturated Fatty Acid Biosynthesis; Fatty Acid Biosynthesis; Fatty Acid and Lipid Biosynthesis